L-Prolyl-[pcp] (cpd13438) in ModelSEED biochemistry

formula C5H9NORS, charge 1, mass 131.0; SMILES *SC(=O)[C@@H]1CCC[NH2+]1

KEGG C12470

Formed in:
- ATP + L-Proline <=> PPi + AMP + L-Prolyl-[pcp] (rxn07150)
Consumed in:
- FAD + L-Prolyl-[pcp] <=> H+ + FADH2 + 2-Pyrroline-2-carboxyl-[pcp] (rxn07151)